A biosynthetic gene cluster
Organism: Marinactinospora thermotolerans (NCBI taxon 531310)
Biosynthetic class: NRPS, Type I (release by reductive release)
Locus: JN634585.1. Evidence linking the locus to the compound: Knock-out studies
Annotation: completeness complete, quality questionable.

Genes, in cluster order
- AFO85452.1 (243 aa, + strand): N-acetylglucosaminylphosphatidylinositol deacetylase. predicted role: biosynthetic, additional; domains PIG-L
- mpnB (AFO85453.1; 2873 aa, + strand): non-ribosomal peptide synthetase. role: scaffold biosynthesis (shown by knock-out); domain order Condensation_Starter - AMP-binding - nMT - PCP - Condensation_LCL - AMP-binding - PCP - TD
- mpnC (AFO85454.1; 448 aa, + strand): P450-like monoxygenase. role: tailoring (shown by knock-out); domains p450
- mpnD (AFO85455.1; 374 aa, + strand): aromatic prenyltransferase. role: tailoring (shown by knock-out); domains indole_PTase
- AFO85456.1 (250 aa, + strand): reductase/oxidase. predicted role: biosynthetic, additional; domain order PKS_KR
- AFO85457.1 (173 aa, + strand): Isopentenyl-diphosphate delta-isomerase
- AFO85458.1 (172 aa, + strand): Acetyltransferase

Assembly line
Module 1 on mpnB (NRPS type1): condensation (LCL) - adenylation selecting isoleucine, valine - methyltransferase
Module 2 on mpnB (NRPS type1): adenylation selecting tryptophan [Structure-based inference; Knock-out studies]

References: PMID 22362652

This cluster makes methylpendolmycin, pendolmycin (MIBiG BGC0000391).

Compounds
- methylpendolmycin: C23H33N3O2, 383.2573 Da; SMILES CC[C@H](C)[C@H]1C(=O)N[C@@H](CC2=CNC3=C(C=CC(=C23)N1C)C(C)(C)C=C)CO; bioactivity: cytotoxic, signalling
- pendolmycin: C22H31N3O2, 369.2416 Da; SMILES CC(C)[C@H]1C(=O)N[C@@H](CC2=CNC3=C(C=CC(=C23)N1C)C(C)(C)C=C)CO; bioactivity: antibacterial, signalling